MNXR161740: Phospholipid: diacylglycerol acyltransferase (14:0/16:1(9Z)/16:0)

Reaction: 1,2-Diacyl-sn-glycerol(14:0/16:1(9Z)) (MNXM1091499) + Phosphatidylcholine(14:0/16:0) (MNXM1093703) = 1-14:0-2-lysophosphatidylcholine (MNXM1091648) + Triacylglycerol (14:0/16:1(9Z)/16:0) (MNXM1094159)
Not balanced or not checked.

The same reaction in each source database:
- BiGG PLDAGAT_MYRS_HDE_PALM_PC_1_c (Phospholipid: diacylglycerol acyltransferase (14:0/16:1(9Z)/16:0)): 1-14:0-2-lysophosphatidylcholine + Triacylglycerol (14:0/16:1(9Z)/16:0) = 1,2-Diacyl-sn-glycerol(14:0/16:1(9Z)) + Phosphatidylcholine(14:0/16:0)
